# CtrA regulon

Organism: Caulobacter crescentus NA1000
Source: CollecTF

Activated targets (2):
- fliX (CCNA_02664), flagellar assembly regulator FliX: site TTGAAGTATGGTTAATGCCGG at NC_011916.1:2818600-2818620, Beta-gal reporter assay, DNAse footprinting, Visual sequence inspection, PMID 9555902
- pilA (CCNA_03043), type IV pilin protein pilA: site TCAACAAAAGACTAAA at NC_011916.1:3198954-3198969, Beta-gal reporter assay, DNAse footprinting, Visual sequence inspection, PMID 10880436; site TTTACTGGCCATTAAG at NC_011916.1:3198797-3198812, Beta-gal reporter assay, DNAse footprinting, Visual sequence inspection, PMID 10880436; site TGGTTAAGAACAAATAACG at NC_011916.1:3198859-3198877, Beta-gal reporter assay, DNAse footprinting, Visual sequence inspection, PMID 10880436; site GTAAATACAAATAAACCAA at NC_011916.1:3198840-3198858, Beta-gal reporter assay, DNAse footprinting, Visual sequence inspection, PMID 10880436

Repressed targets (1):
- ftsZ (CCNA_02623), cell division protein FtsZ: site TTAACCGCCGATTAAC at NC_011916.1:2773207-2773222, DNAse footprinting, Visual sequence inspection, xylE reporter assay, PMID 9512521

Targets with both effects (3):
Operon CCNA_01003 to CCNA_01004
  - fliO (CCNA_01003), flagellar biosynthesis protein FliO: site TTAATGCCGGATTAA at NC_011916.1:1085158-1085172, Beta-gal reporter assay, DNAse footprinting, Site directed mutagenesis, Visual sequence inspection, PMID 11133968
  - fliP (CCNA_01002), flagellar biosynthesis protein FliP
  - flgB (CCNA_01004), flagellar basal-body rod protein FlgB

Regulator gene: P0CAW8
